Pectin degradation in Cryptomeria japonica (Japanese cedar) (Cupressus japonica)

Class: Glycan metabolism

Sub-pathway: 2-dehydro-3-deoxy-D-gluconate from pectin
Step 2 of 5: Pectate lyase 1, UniProt P18632, EC 4.2.2.2
  Eliminative cleavage of (1->4)-alpha-D-galacturonan to give oligosaccharides with 4-deoxy-alpha-D-galact-4-enuronosyl groups at their non-reducing ends. PMID:7741195
  Cofactors: Ca(2+)
  Function: Has pectate lyase activity.
